Relations of Homo sapiens 9-cis-retinoate in Recon X, through Pathway Commons
The pairs below are inferred automatically from reactions and complexes. Any citations are for those, not for the pair itself.

9-cis-retinoate is produced from all-trans-retinoate [PMID 9647871]; retinal [PMID 10559215, 11007799, 11279029].
9-cis-retinoate is used to produce 9-cis-retinoyl-beta-D-glucuronide [PMID 8295481]; UDP(3-) [PMID 8295481]; all-trans-retinoate [PMID 9647871]; retinal [PMID 10559215, 11007799, 11279029].
9-cis-retinoate reacts with UDP-alpha-D-glucuronate(3-) [PMID 8295481].